MSCs can secrete TGFB, which promotes the proliferation of cancer cells
Mesenchymal stem cells and derived extracellular vesicles in major respiratory diseases: from multifaceted molecular mechanisms to clinical perspectives. Ang Li, et al. Front Cell Dev Biol. 2026 Jun 01;14(NA). PMC13265525, F5

MSCs can secrete TGF-β, which promotes the proliferation of cancer cells. RMRP promotes the growth and progression of lung cancer through regulation of the TGFBR1/SMAD2/SMAD3 pathway. The growth of lung cancer cells is inhibited by extracellular vesicles, which obstruct the PI3K/AKT pathway. Fan inhibits lung cancer metastasis by reversing EMT and suppressing the Akt/mTOR pathway. Additionally, extracellular vesicles can inhibit the AKT/GSK3β pathway, thereby reversing EMT. By targeting SOX9, exosomal miR-145-5p inhibits the progression of non-small cell lung cancer cells. This research also discovered that extracellular vesicles originating from mesenchymal stem cells impede the proliferation and spread of non-small cell lung cancer by directing THBS2 to transmit miR-598. HGF can inhibit apoptotic signaling pathways in cancer cells, thereby enhancing drug resistance. Likewise, MSCs facilitate immune evasion by cancer cells by suppressing the functions of effector T cells and NK cells. MSCs are also capable of releasing E2 and IDO, which suppress immune reactions against tumors. It has been demonstrated that MSCs impact both NK cells and macrophages within immune cells. M2 macrophages commonly play a role in inhibiting the immune system and aiding in tissue healing, thereby aiding in tumor survival and growth. MSCs can modulate macrophage polarization, facilitating their transition toward the pro-tumor M2 phenotype. Such a change not only supports tumor growth but may also promote metastasis

Candidate Homo sapiens genes, from OCR of the figure and alias matching: RMRP, TGFBR1, SMAD3, SMAD2, MSC, HGF, MTOR, THBS2, SOX9
